Pathway figure: Immune signaling pathway of plant-derived oligosaccharides
Paper: Oligosaccharide elicitors in plant immunity: Molecular mechanisms and disease resistance strategies. Guangzheng Sun, et al. Plant Commun. 2025 Dec 08;6(12). PMC12744754, F2

Caption: Immune signaling pathway of plant-derived oligosaccharides.(A) Cellooligosaccharides (CELs) can be recognized by AtIGP1. Upon this recognition, AtIGP1 (impaired in glycan perception) initiates a series of immune responses in Arabidopsis, including ROS bursts, Ca2+ influx, activation of MAPK activity, and upregulation of the defense-related gene WRKY. Homologs of AtIGP1, namely AtIGP2/3 and AtIGP4, also participate in the immune signaling process triggered by CELs. In addition, two malectin-LRR RKs, AtSIF2 and AtSIF4, play positive regulatory roles in CEL-triggered plant immunity. Moreover, hemicellulose-derived oligosaccharides such as XYLs, XA3XX, and MLGs activate the immune system in a manner that depends on AtIGPs and AtCERK1/AtLYK5. However, the identity of their specific recognition receptors remains to be clarified.(B) The pattern recognition receptors for OG10–15 are still unknown. Although wall-associated kinases (WAKs) can bind to OG10–15, they do not contribute to the activation of immune signals. OG10–15 can trigger a series of immune responses in soybean, including ROS bursts, activation of MAPK activity, and upregulation of the defense-related gene CYP93. Pectin oligosaccharides (POSs) are characterized by methylation and acetylation modifications, but it remains unclear which specific component of POSs plays the dominant role in immune activation. In soybean, GmCERK1 is involved in the immune response induced by POSs
